# All-trans-retinyl ester 13-cis isomerohydrolase (gene RPE65B, UniProt A9C3R9, HMDBP13941); also called 13cIMH, Lutein isomerase, Meso-zeaxanthin isomerase, Retinal pigment epithelium-specific 65 kDa protein homolog B, RPE56b

Organism: Danio rerio
EC: 3.1.1.90, 5.3.3.22
Specific function: Specifically generates 13-cis retinol, a stereoisomeric form of retinoic acid. Capable of catalyzing the isomerization of lutein to meso-zeaxanthin an eye-specific carotenoid (By similarity).
Domains: RPE65 (PF03055)

## Gene Ontology
Biological process: zeaxanthin biosynthetic process; retinoid metabolic process
Cellular component: plasma membrane; endoplasmic reticulum membrane
Molecular function: metal ion binding; oxidoreductase activity, acting on single donors with incorporation of molecular oxygen, incorporation of two atoms of oxygen; all-trans-retinyl-ester hydrolase, 11-cis retinol forming activity; retinol isomerase activity

## References
PMID 23594743, PMID 17868371, PMID 21235714